ATAD5 (Homo sapiens): relations recorded in Comparative Toxicogenomics Database
Pathway Commons computed the links between genes from records about chemicals. Many just mean that two genes share a chemical or a treatment in the cited papers.

ATAD5 has its expression controlled by NOG [PMID 27188386].
ATAD5 is affected by 2,3,7,8-tetrachlorodibenzodioxine [PMID 22574217]; 2-palmitoylglycerol [PMID 37199045]; Dasatinib [PMID 20579391]; FR900359 [PMID 37730182]; N(alpha)-methyl-L-tryptophan [PMID 31054353]; Resveratrol [PMID 23557933]; acrylamide [PMID 32763439]; aflatoxin B1 [PMID 22100608]; all-trans-retinoic acid [PMID 33167477]; aristolochic acid A [PMID 33212167]; benzo[a]pyrene [PMID 27901495, 32234424]; bisphenol A [PMID 29275510, 32156529]; caffeine [PMID 35688186]; calcitriol [PMID 21592394]; cannabidiol [PMID 33244087]; cyclosporin A [PMID 25562108]; dioxygen [PMID 26516004]; dorsomorphin [PMID 27188386]; lead(0) [PMID 19921347, 28903495]; methyl methanesulfonate [PMID 23649840]; paracetamol [PMID 22230336, 33387578]; paraquat [PMID 34097952]; perfluorononanoic acid [PMID 32588087]; phenethyl isothiocyanate [PMID 26678675]; sodium arsenite [PMID 28595984, 34032870].
ATAD5 is affected by sunitinib [PMID 31533062]; testosterone [PMID 21592394]; trichostatin A [PMID 26272509, 27188386]; valproic acid [PMID 23179753, 24383497, 24935251, 26272509, 27188386, 28001369].